Possible Homo sapiens genes, matched automatically to the figure's text: SOX2, SIRT1, NDUFA13

Caption: Proposed schematic diagram of capsaicin‐mediated suppression of hepatocellular carcinoma. Hepatic progenitor cells (HPCs) abundantly express both SIRT1 and SOX2 in their nuclei. SOX2 is an important regulator in maintaining the stemness of HPCs and is regulated via deacetylation by SIRT1. After capsaicin treatment, SIRT1 undergoes ubiquitin‐mediated degradation, and subsequently acetylated SOX2 is then transported from the nucleus to the cytosol, where it is also degraded by ubiquitination
Paper: Capsaicin suppresses hepatocarcinogenesis by inhibiting the stemness of hepatic progenitor cells via SIRT1/SOX2 signaling pathway. Zhi‐Qin Xie, et al. Cancer Med. 2022 Nov;11(22):4283-4296. PMC9678096, F7
Pathway figure: Capsaicin suppresses hepatocarcinogenesis by inhibiting the stemness of hepatic progenitor cells via SIRT1/SOX2 signaling pathway
